Organism: Homo sapiens
General function: Involved in iron ion binding
Specific function: The epsilon chain is a beta-type chain of early mammalian embryonic hemoglobin
Domains: Globin (PF00042)

Associated metabolites
Heme

Gene Ontology
Component: macromolecular complex; protein complex; hemoglobin complex
Function: ion binding; cation binding; metal ion binding; binding; transition metal ion binding; iron ion binding; heme binding; oxygen binding
Process: establishment of localization; transport; gas transport; oxygen transport

References
PMID 15489334, PMID 18083107, PMID 9665850, PMID 6254663, PMID 6172865

Protein: Hemoglobin subunit epsilon (gene HBE1, UniProt P02100, HMDBP08652, locus 11p15.5); also called Epsilon-globin, Hemoglobin epsilon chain